Rhobtb2 (MGI:MGI:2180557)
GO-CAM causal activity model. Organism: Mus musculus.

Annotated activities:
- Rhobtb2 has protein binding; input Lrrc41 [physical interaction: PMID 22709582]